Pathway figure: Other enzymes for tailoring reactions in type II polyketide biosynthesis
Paper: New insights into bacterial type II polyketide biosynthesis. Zhuan Zhang, et al. F1000Res. 2017;6:172. PMC5321127, F4

Caption: ( A) P450-mediated intermolecular oxidative phenol coupling reaction. ( B) Divergent reactions catalyzed by non-heme iron enzymes SnoK and SnoN in the nogalamycin biosynthetic pathway. ( C) Epoxy hydrolases catalyzed by AIp1U and Lom6 in kinamycin and lomaiviticin biosynthesis. ( D) LanV and its homologous CabV (Urdmred)-catalyzed ketoreductions. ( E) ARX21-mediated keto-reductions. ( F) Reactions catalyzed by RdmB and DnrK. NADPH, reduced nicotinamide adenine dinucleotide phosphate; SAM, S-adenosyl methionine.
